Caption: Gene ontology network of MBTPS1 KO. Overlap between pathways that are significantly enriched in the DE gene set of MBTPS1 KO compared to original HT-29 cells. GO terms are represented as nodes. The size of the node indicates the percentage of genes in the pathway that are DE. The node color represents the z-score, which calculates the trend of DE genes toward increased (Up ) or decreased (Down ) expression.
Paper: MBTPS1 regulates proliferation of colorectal cancer primarily through its action on sterol regulatory element-binding proteins. Liat H. Hartal-Benishay, et al. Front Oncol. 2022;12:1004014. PMC9592115, F5
Pathway figure: MBTPS1 regulates proliferation of colorectal cancer primarily through its action on sterol regulatory element-binding proteins
